# acetyl-CoA:gentamicin-C1a N2'-acetyltransferase
KEGG reaction R03056

Equation
Acetyl-CoA + Gentamicin C1a <=> CoA + N2'-Acetylgentamicin C1a

Compounds
CoA (C00010, C21H36N7O16P3S)
Acetyl-CoA (C00024, C23H38N7O17P3S)
Gentamicin C1a (C00908, C19H39N5O7)
N2'-Acetylgentamicin C1a (C03524, C21H41N5O8)

Substrate-product pairs
CoA / Acetyl-CoA (RC00004)
Gentamicin C1a / N2'-Acetylgentamicin C1a (RC00166)

Enzymes
gentamicin 2'-N-acetyltransferase (EC 2.3.1.59)

Cross-references
RHEA: 24519
